MNXR114116: dihydrochelirubine:NAD+ oxidoreductase

Reaction: NADH (MNXM10) + chelirubine (MNXM4518) = dihydrochelirubine (MNXM1555) + NAD(+) (MNXM8)
Mass and charge balanced.
EC numbers: 1.3.1.107 (sanguinarine reductase)

The same reaction in each source database:
- KEGG R10800 (dihydrochelirubine:NAD+ oxidoreductase): Dihydrochelirubine + NAD+ <=> Chelirubine + NADH + H+
- Rhea 41664: dihydrochelirubine + NAD(+) = chelirubine + NADH
